Ketone bodies: from enemy to friend and guardian angel
Ketone bodies: from enemy to friend and guardian angel. Hubert Kolb, et al. BMC Med. 2021;19:313. PMC8656040, F1

Overview of the ketogenesis and ketolysis pathways. In cases of limited availability of oxaloacetate, beta oxidation of fatty acids in hepatocytes leads to the accumulation of acetyl-CoA which is channeled into the ketogenic pathway and converted to acetoacetate, the majority of which is reduced to βOHB, another part spontaneously decarboxylates to acetone. Secreted βOHB and acetoacetate are taken up by extrahepatic cells and converted back to acetyl-CoA. The latter can be entered into the TCA cycle after conjugation with oxaloacetate by citrate synthase because there is no gluconeogenesis that would drain local pools of pyruvate and oxaloacetate. FFA, free fatty acids; mThiolase, mitochondrial thiolase; HMGCS2, hydroxy methylglutaryl-CoA synthase; HMGCL, HMG-CoA lyase; BDH1, mitochondrial βOHB dehydrogenase; MCT1/2, monocarboxylate transporter 1 and 2; SCOT, succinyl-CoA:3-oxoacid-CoA transferase; CS, citrate synthase

Text mining of the figure suggests these Homo sapiens genes: HMGCS2, HMGCL, BDH1
Text mining of the figure suggests these Mus musculus genes: Hmgcs2, Hmgcl, Bdh1, mct1
